Curated chemical-gene interactions, Comparative Toxicogenomics Database
Organism: Canis lupus familiaris

Interactions in context:
- pyridoxal phosphate-6-azophenyl-2',4'-disulfonic acid inhibits the reaction [[Uridine Triphosphate results in increased activity of P2RY2 protein] which results in increased abundance of the compound] (PMID 10604969)
- [Uridine Triphosphate results in increased activity of P2RY2 protein] which results in increased abundance of the compound (PMID 10604969)

Effects on cell and tissue processes:
- the compound affects regulation of heart rate, in Cardiovascular System (PMID 2495739)
- the compound results in decreased vasoconstriction, in Pulmonary Artery (PMID 11388535)
- Ibuprofen inhibits the reaction [the compound results in decreased vasoconstriction], in Pulmonary Artery (PMID 11388535)
- Propofol inhibits the reaction [the compound results in decreased vasoconstriction], in Pulmonary Artery (PMID 11388535)

Compound: Arachidonic Acid (MeSH D016718)
